Organism: Homo sapiens
Source: CORUM
Cell line: liver
Purification: coimmunoprecipitation
Reference: PMID 16026327

Subunits (2):
- NME1 (NME/NM23 nucleoside diphosphate kinase 1): Nucleoside diphosphate kinase A
- PRKAA1 (protein kinase AMP-activated catalytic subunit alpha 1): 5'-AMP-activated protein kinase catalytic subunit alpha-1

Complex: NDPKA-AMPKalpha1 complex
Functions: protein binding; cytoplasm
